Relations of Homo sapiens TOB2 in Comparative Toxicogenomics Database, through Pathway Commons
This database curates links between chemicals and genes. Its gene-to-gene pairs are inferred by rule, often only because both genes are linked to the same chemical, so the cited papers may not show a direct effect.

TOB2 has its expression controlled by INS [PMID 28628672].
TOB2 is affected by 17beta-estradiol [PMID 21453500]; 2,3,7,8-tetrachlorodibenzodioxine [PMID 20106945, 32109520]; 2-palmitoylglycerol [PMID 37199045]; 3-isobutyl-1-methyl-7H-xanthine [PMID 28628672]; FR900359 [PMID 37730182]; Lactic Acid [PMID 30851411]; Selenium [PMID 19244175]; Vitamin E [PMID 19244175]; Zinc deficiency [PMID 18593933]; acrylamide [PMID 28959563, 32763439]; aristolochic acid A [PMID 33212167]; benzo[a]pyrene [PMID 20106945, 21569818, 27195522]; benzo[a]pyrene diol epoxide I [PMID 20018196]; bisphenol F [PMID 28628672]; coumestrol [PMID 19167446]; cyclosporin A [PMID 20106945]; dexamethasone [PMID 25047013, 28628672]; dicrotophos [PMID 28302478]; doxorubicin [PMID 29803840]; geldanamycin [PMID 26705709]; indometacin [PMID 28628672]; irinotecan [PMID 15956246]; iron dichloride [PMID 35984750]; isotretinoin [PMID 20436886]; leflunomide [PMID 28988120].
TOB2 is affected by methylmercury chloride [PMID 28001369]; progesterone [PMID 21453500]; thimerosal [PMID 27188386]; urethane [PMID 28818685]; valproic acid [PMID 23179753, 27188386, 28001369, 29154799, 37505509]; vorinostat [PMID 27188386].